MNXR184488: reaction in the MetaNetX namespace

Reaction: 1-(9Z-octadecenoyl)-sn-glycerol (MNXM1370566) + phosphate (MNXM9) = 1-Acyl-sn-glycerol 3-phosphate (MNXM728511) + H2O (WATER)
Not balanced or not checked.
Compounds:
- 1-(9Z-octadecenoyl)-sn-glycerol (MNXM1370566; chebi:75757), C21H40O4, charge 0, SMILES CCCCCCCC/C=C\CCCCCCCC(=O)OC[C@@H](O)CO
- phosphate (MNXM9; chebi:43474), HO4P, charge -2, SMILES [H]OP(=O)([O-])[O-]
- 1-Acyl-sn-glycerol 3-phosphate (MNXM728511; seedM:cpd00517), C4H6O7P*, charge -2, SMILES [*]C(=O)OC[C@@H](O)COP(=O)([O-])[O-]
- H2O (WATER; mnx:WATER), H2O, charge 0, SMILES [H]O[H]
EC numbers: 3.1.3.ac

The same reaction in each source database:
- ModelSEED rxn42214: H2O + 1-Acyl-sn-glycerol 3-phosphate = Phosphate + 1-Oleylglycerol
